# DNA-directed RNA polymerase subunit I
KEGG ortholog K03054
Symbol: rpoI
EC: 2.7.7.6

[Functional classification]
KEGG Orthology (KO) > Brite Hierarchies > Protein families: genetic information processing > Transcription machinery
Enzymes > 2. Transferases > 2.7  Transferring phosphorus-containing groups > 2.7.7  Nucleotidyltransferases > 2.7.7.6  DNA-directed RNA polymerase
Transcription machinery > Prokaryotic type > Archaeal type > RNA polymerase > Core subunits
RNA polymerases [br01611.html] > RNA polymerases in prokaryotes and eukaryotes

[Cross-references]
GO: 0003899

[References]
Hirata A and Murakami KS. Archaeal RNA polymerase. Curr Opin Struct Biol 19:724-31 (2009) PMID:19880312
